Eph receptor B3
KEGG ortholog K05112
Symbol: EPHB3, HEK2, ETK2
EC: 2.7.10.1

## Pathways
  Axon guidance (map04360)

## Functional classification
  KEGG Orthology (KO) > Brite Hierarchies > Protein families: metabolism > Protein kinases
  Enzymes > 2. Transferases > 2.7  Transferring phosphorus-containing groups > 2.7.10  Protein-tyrosine kinases > 2.7.10.1  receptor protein-tyrosine kinase
  Protein kinases > Receptor tyrosine kinases (RTK) > EPH family [OT]

## Genes in model organisms
  Homo sapiens (human): EPHB3
  Mus musculus (house mouse): Ephb3
  Rattus norvegicus (rat): Ephb3
  Danio rerio (zebrafish): ephb3b, ephb3a

## Cross-references
  GO: 0005003

## References
  Ciossek T et al. Cloning, characterization, and differential expression of MDK2 and MDK5, two novel receptor tyrosine kinases of the eck/eph family. Oncogene 11:2085-95 (1995) PMID:7478528
  Pitulescu ME and Adams RH. Eph/ephrin molecules--a hub for signaling and endocytosis. Genes Dev 24:2480-92 (2010) doi:10.1101/gad.1973910
